Tlx2 (MGI:MGI:1350935)
GO-CAM causal activity model. Organism: Mus musculus.

Annotated activities:
- Tlx2 has DNA binding [sequence alignment: PMID 8099440]
- Tlx2 has DNA-binding transcription factor activity [sequence alignment: PMID 8099440]
- Tlx2 acts causally upstream of or within mesoderm formation (results in formation of anatomical entity embryo mesoderm) [mutant phenotype: PMID 9550720]
- Tlx2 acts causally upstream of or within enteric nervous system development (results in development of enteric ganglion) [mutant phenotype: PMID 9259577]
- Tlx2 acts causally upstream of or within negative regulation of dendrite morphogenesis [direct assay: PMID 9738002]
- Tlx2 acts causally upstream of or within regulation of transcription by RNA polymerase II [sequence alignment: PMID 8099440]
- Tlx2 has protein binding; input Ywhah [physical interaction: PMID 9738002]
Other statements:
- Tlx2 (located in cytoplasm) [direct assay: PMID 9738002]
- Tlx2 (located in nucleus) [direct assay: PMID 9738002]